EC 2.3.1.37: 5-aminolevulinate synthase (BRENDA) (part 5 of 6)
Reaction: succinyl-CoA + glycine = 5-aminolevulinate + CoA + CO2

Protein in Rhodopseudomonas palustris: studied in [Viale 1987, Choi 2008, Tan 2019]; hemA (Q6RVB3) [Choi 2004]
Reaction and mechanism in Rhodopseudomonas palustris: succinyl-CoA + glycine = 5-aminolevulinate + CoA + CO2 (mechanism, aldimine linkage between pyridoxal 5-phosphate and enzyme) [Choi 2004]
Natural substrates and products in Rhodopseudomonas palustris: succinyl-CoA + glycine -> 5-aminolevulinate + CoA + CO2 [Tan 2019]
Substrates and products in Rhodopseudomonas palustris: succinyl-CoA + glycine -> 5-aminolevulinate + CoA + CO2 (absolute requirement for glycine) [Viale 1987]; succinyl-CoA + glycine -> 5-aminolevulinate + CoA + CO2 (absolute requirement for succinyl-CoA) [Viale 1987]; succinyl-CoA + glycine -> 5-aminolevulinate + CoA + CO2 [Choi 2004]
Cofactors in Rhodopseudomonas palustris: pyridoxal 5'-phosphate [Viale 1987, Choi 2004, Tan 2019]
Activators (+) in Rhodopseudomonas palustris: 1-2 low molecular-weight compounds which stimulate or stabilize activity found by dialysis of crude extract [Viale 1987]
Inhibitors (-) in Rhodopseudomonas palustris: delta-aminolevuinate (product inhibition) [Viale 1987]; cysteine, glutathione, cystine or 2-mercaptoethanol diminishes activity in presence of 5-aminolevulinate [Viale 1987]; Co2+ (1 mM, strong) [Choi 2004]; Cu2+ (1 mM, complete inhibition) [Choi 2004]; Fe2+ (1 mM, strong) [Choi 2004]; K+ (slight inhibition) [Choi 2004]; Mg2+ (slight inhibition) [Choi 2004]; Pb2+ (1 mM, strong) [Choi 2004]; Zn2+ (1 mM, complete inhibition) [Choi 2004]; hemin (27% residual activity at 0.01 mM) [Tan 2019]
KM in Rhodopseudomonas palustris: 2.01 mM for glycine (pH 7.5) [Choi 2004]; 49.55 mM for succinyl-CoA (pH 7.5) [Choi 2004]; 0.01513 mM for succinyl-CoA (mutant enzyme H15K, at pH 7.5 and 37°C) [Tan 2019]; 0.0214 mM for succinyl-CoA (wild type enzyme, at pH 7.5 and 37°C) [Tan 2019]; 0.02227 mM for succinyl-CoA (mutant enzyme H29R, at pH 7.5 and 37°C) [Tan 2019]; 2.31 mM for glycine (wild type enzyme, at pH 7.5 and 37°C) [Tan 2019]; 2.63 mM for glycine (mutant enzyme H29R, at pH 7.5 and 37°C) [Tan 2019]; 3.25 mM for glycine (mutant enzyme H15K, at pH 7.5 and 37°C) [Tan 2019]
kcat in Rhodopseudomonas palustris: 2.74 s-1 for succinyl-CoA (wild type enzyme, at pH 7.5 and 37°C) [Tan 2019]; 3.1 s-1 for succinyl-CoA (mutant enzyme H15K, at pH 7.5 and 37°C) [Tan 2019]; 3.2 s-1 for succinyl-CoA (mutant enzyme H29R, at pH 7.5 and 37°C) [Tan 2019]
kcat/KM in Rhodopseudomonas palustris: 0.88 mM-1 s-1 for glycine (mutant enzyme H15K, at pH 7.5 and 37°C) [Tan 2019]; 1.18 mM-1 s-1 for glycine (wild type enzyme, at pH 7.5 and 37°C) [Tan 2019]; 1.22 mM-1 s-1 for glycine (mutant enzyme H29R, at pH 7.5 and 37°C) [Tan 2019]; 130 mM-1 s-1 for succinyl-CoA (wild type enzyme, at pH 7.5 and 37°C) [Tan 2019]; 140 mM-1 s-1 for succinyl-CoA (mutant enzyme H29R, at pH 7.5 and 37°C) [Tan 2019]; 230 mM-1 s-1 for succinyl-CoA (mutant enzyme H15K, at pH 7.5 and 37°C) [Tan 2019]
Specific activity in Rhodopseudomonas palustris: 27.73 µmol/min/mg (pH 7.5) [Choi 2004]
Source tissue in Rhodopseudomonas palustris: cell culture [Viale 1987]
Variants in Rhodopseudomonas palustris: H15K (the mutant exhibits a 6.0°C higher melting temperature and shows a 10.3fold increase in specific activity after 1 h incubation at 37°C compared to the wild type enzyme) [Tan 2019]; H15R (the mutant shows an increase in specific activity after 1 h incubation at 37°C compared to the wild type enzyme) [Tan 2019]; H176D (the mutant shows an increase in specific activity after 1 h incubation at 37°C compared to the wild type enzyme) [Tan 2019]; H206F (the mutant shows an increase in specific activity after 1 h incubation at 37°C compared to the wild type enzyme) [Tan 2019]; H206Y (the mutant shows an increase in specific activity after 1 h incubation at 37°C compared to the wild type enzyme) [Tan 2019]; H216D (inactive) [Tan 2019]; H236D (the mutant shows an increase in specific activity after 1 h incubation at 37°C compared to the wild type enzyme) [Tan 2019]; H293Y (the mutant shows a decrease in specific activity after 1 h incubation at 37°C compared to the wild type enzyme) [Tan 2019]; H29R (the mutant exhibits a 2.3°C higher melting temperature and shows a 6.7fold increase in specific activity after 1 h incubation at 37°C compared to the wild type enzyme) [Tan 2019]; H304M (the mutant shows a strong increase in specific activity after 1 h incubation at 37°C compared to the wild type enzyme) [Tan 2019]; H304Q (the mutant shows a decrease in specific activity after 1 h incubation at 37°C compared to the wild type enzyme) [Tan 2019]; H304V (the mutant shows a decrease in specific activity after 1 h incubation at 37°C compared to the wild type enzyme) [Tan 2019]; H322L (the mutant shows a severe decrease in specific activity after 1 h incubation at 37°C compared to the wild type enzyme) [Tan 2019]; H322V (the mutant shows a severe decrease in specific activity after 1 h incubation at 37°C compared to the wild type enzyme) [Tan 2019]; H385R (the mutant shows a decrease in specific activity after 1 h incubation at 37°C compared to the wild type enzyme) [Tan 2019]; H39Y (the mutant shows an increase in specific activity after 1 h incubation at 37°C compared to the wild type enzyme) [Tan 2019]; H61D (the mutant shows a severe decrease in specific activity after 1 h incubation at 37°C compared to the wild type enzyme) [Tan 2019]; H61N (the mutant shows a decrease in specific activity after 1 h incubation at 37°C compared to the wild type enzyme) [Tan 2019]
Subunits in Rhodopseudomonas palustris: monomer (1 * 61000-65000) [Viale 1987]
Molecular weight in Rhodopseudomonas palustris: 61000-65000 Da [Viale 1987]
pH optimum in Rhodopseudomonas palustris: 7.5 [Viale 1987]; 7.5-8 [Choi 2004]
Temperature optimum in Rhodopseudomonas palustris: 37 °C [Viale 1987]; 35-40 °C [Choi 2004]
pH stability in Rhodopseudomonas palustris: 9 (retains about 80% of activity) [Choi 2004]
Thermal stability in Rhodopseudomonas palustris: 50 °C (retains about 80% of activity) [Choi 2004]; 37 °C (after 60 min incubation at 37°C, the residual activity of wild type dramatically drops to 8% of the original activity) [Tan 2019]
Storage in Rhodopseudomonas palustris: -15°C, not stable [Viale 1987]; 0-4°C, 18 h stable [Viale 1987]
Cloning in Rhodopseudomonas palustris: expression in Escherichia coli [Choi 2008]; expressed in Escherichia coli BL21(DE3) cells and Corynebacterium glutamicum strain ATCC 13032 [Tan 2019]
Purification in Rhodopseudomonas palustris: His-Trap column chromatography [Tan 2019]
Application in Rhodopseudomonas palustris: synthesis (production of 5-aminolevulinate by recombinant Escherichia coli. Terrific broth medium results in significantly higher cell growth and 5-aminolevulinate production than Luria-Bertani medium. 5-Aminolevulinate production is significantly enhanced by the addition of succinate together with glycine in the medium. Maximal 5-aminolevulinate production of 2.5 g/l is observed upon the addition of D-glucose as an 5-aminolevulinate dehydratase inhibitor in the late-log culture phase and maintenance of a pH value of 6.5) [Choi 2008]
Names used in Rhodopseudomonas palustris: hemA [Choi 2008]; ALA synthase [Tan 2019]; ALAS [Tan 2019]

Protein in Saccharomyces cerevisiae: studied in [Jordan 1972, Volland 1984, Ferreira 1995b, Tan 1996, Zavgorodnyaya 1997]; HEM1 (P09950) [Brown 2018]
Reaction and mechanism in Saccharomyces cerevisiae: succinyl-CoA + glycine = 5-aminolevulinate + CoA + CO2 (mechanism) [Jordan 1972, Ferreira 1995b]; succinyl-CoA + glycine = 5-aminolevulinate + CoA + CO2 (the active site is located at the subunit interface and contains catalytically essential residues from the two subunits) [Tan 1996]
Natural substrates and products in Saccharomyces cerevisiae: succinyl-CoA + glycine -> 5-aminolevulinate + CoA + CO2 (key enzyme in tetrapyrrole biosynthesis) [Jordan 1972, Zavgorodnyaya 1997]; succinyl-CoA + glycine -> 5-aminolevulinate + CoA + CO2 (rate-limiting enzyme of heme biosynthesis) [Jordan 1972, Tan 1996]; succinyl-CoA + glycine -> 5-aminolevulinate + CoA + CO2 (regulatory mechanisms in hepatic and erythroid cells) [Ferreira 1995b]; succinyl-CoA + glycine -> 5-aminolevulinate + CoA + CO2 [Brown 2018]
Substrates and products in Saccharomyces cerevisiae: acetyl-CoA + glycine -> ? (at 2% the rate of the reaction with succinyl-CoA) [Jordan 1972]; alpha-glutamyl-CoA + glycine -> 6-amino-5-oxohexanoate + CoA + CO2 (at 9% the rate of the reaction with succinyl-CoA) [Jordan 1972]; succinyl-CoA + glycine => 5-aminolevulinate + CoA + CO2 (absolute requirement for glycine) [Jordan 1972]; succinyl-CoA-monomethyl ester + glycine -> 5-aminolevulinic acid methyl ester + CoA + CO2 (at 80% the rate of the reaction with succinyl-CoA) [Jordan 1972]; succinyl-CoA + glycine -> 5-aminolevulinate + CoA + CO2 [Volland 1984, Tan 1996, Zavgorodnyaya 1997]; succinyl-CoA + glycine -> 5-aminolevulinate + CoA + CO2 (absolutely specific for glycine) [Ferreira 1995b]
Cofactors in Saccharomyces cerevisiae: pyridoxal 5'-phosphate [Jordan 1972, Tan 1996]; pyridoxal 5'-phosphate (required) [Volland 1984, Ferreira 1995b, Zavgorodnyaya 1997]; pyridoxal 5'-phosphate (one enzyme subunit contains covalently bound pyridoxal 5'-phosphate whereas the second is pyridoxal 5'-phosphate-free) [Brown 2018]
Inhibitors (-) in Saccharomyces cerevisiae: 2-oxoglutarate [Jordan 1972]; Aminomethylphosphonate [Jordan 1972]; ferroheme [Jordan 1972]; hemin [Jordan 1972, Volland 1984]; hemoglobin [Jordan 1972]; metalloporphyrins (containing Co2+, Zn2+ or Mg2+) [Jordan 1972]; myoglobin [Jordan 1972]; pyruvate [Jordan 1972]; ferroheme (not heme) [Volland 1984]; N-ethylmaleimide [Volland 1984]; p-chloromercuribenzoate [Volland 1984]; hemin (inhibition of the import of the enzyme into the mitochondrial matrix) [Ferreira 1995b]
KM in Saccharomyces cerevisiae: 0.002 mM for succinyl-CoA [Volland 1984]; 3 mM for glycine [Volland 1984]
Specific activity in Saccharomyces cerevisiae: 0.65 µmol/min/mg (purified enzyme) [Volland 1984]; enzyme expressed in transgenic tabacco plants [Zavgorodnyaya 1997]
Function in Saccharomyces cerevisiae: metabolism (the enzyme catalyzes the first step in heme biosynthesis) [Brown 2018]
Localisation in Saccharomyces cerevisiae: mitochondrion [Volland 1984, Ferreira 1995b, Brown 2018]
Source tissue in Saccharomyces cerevisiae: enzyme is synthezised in the cytosol as the precursor protein and then imported into the mitochondria matrix and cleaved to the mature enzyme, the targeting information is encoded in nonoverlapping regions of the presequence [Ferreira 1995b]
Variants in Saccharomyces cerevisiae: C145R (mutant strain G205, lacks enzyme activity, but can complement mutant strain Ole3 with mutation G344C) [Tan 1996]; N157Y/N162S (mutant strain G101, lacks enzyme activity, but can complement mutant strain G220 with mutation T452R) [Tan 1996]; construction of transgenic plants of Nicotiana tabacum wild-type and mutant deficient in chlorophyll biosynthesis expressing the enzyme targeted to the plastids, functional complementation of the mutant, regulation [Zavgorodnyaya 1997]; DELTACT (the variant lacking residues 535-548 has reduced activity (about 65% of wild type)) [Brown 2018]; R151A (the mutant shows 20% of wild type activity) [Brown 2018]
Subunits in Saccharomyces cerevisiae: dimer (2 * 53000, SDS-PAGE) [Volland 1984]; dimer [Tan 1996]; the active site is located at the subunit interface and contains catalytically essential residues from the two subunits [Tan 1996]; homodimer [Brown 2018]
Molecular weight in Saccharomyces cerevisiae: 53000 Da (2 * 53000, SDS-PAGE) [Volland 1984]; 93000 Da (gel filtration) [Volland 1984]; amino acid sequence alignment [Ferreira 1995b, Tan 1996]
pH optimum in Saccharomyces cerevisiae: 7.4 [Volland 1984]
pH range in Saccharomyces cerevisiae: 5.8-8.6 (about 50% of activity maximum at pH 5.8 and pH 8.6) [Volland 1984]
Temperature optimum in Saccharomyces cerevisiae: 30 °C (assay at) [Volland 1984]
Crystal structure in Saccharomyces cerevisiae: in complex with pyridoxal 5'-phosphate, using 0.1 M tri-sodium citrate (pH 5.5), 20% (w/v) PEG 3000 [Brown 2018]
Cloning in Saccharomyces cerevisiae: gene hem, functional complementation of Saccharomyces cerevisiae hem1 mutant [Ferreira 1995b]; fusion protein of enzyme and plastid-targeting small subunit of ribulose bisphosphate carboxylase for construction of transgenic plants [Zavgorodnyaya 1997]; expressed in Escherichia coli BL21(DE3) cells [Brown 2018]
Purification in Saccharomyces cerevisiae: Ni2+-NTA agarose resin column chromatography and Superdex S200 gel filtration [Brown 2018]
Application in Saccharomyces cerevisiae: nutrition (enzyme expressed in transgenic Nicotiana tabacum plants demonstrate functional complementation in the chlorophyll biosynthesis and open strategies for producing tolerance against inhibitors of the C5 pathway) [Zavgorodnyaya 1997]
Names used in Saccharomyces cerevisiae: ALA-S [Zavgorodnyaya 1997]; 5-aminolevulinic acid synthase [Brown 2018]; ALAS [Brown 2018]; Hem1 [Brown 2018]

Protein in Escherichia coli: studied in [Wang 2006, Lendrihas 2010b]
Substrates and products in Escherichia coli: succinyl-CoA + glycine -> 5-aminolevulinate + CoA + CO2 [Wang 2006, Lendrihas 2010b]
Cofactors in Escherichia coli: pyridoxal 5'-phosphate (dependent on) [Wang 2006]; pyridoxal 5'-phosphate [Lendrihas 2010b]
KM in Escherichia coli: 0.001 mM for glycine (mutant Y428I/R433Q /G434N/E435T/L437N, pH 7.5, 20°C) [Lendrihas 2010b]; 0.0015 mM for glycine (mutant N427H, pH 7.5, 20°C) [Lendrihas 2010b]; 0.0017 mM for glycine (mutant L437Q, pH 7.5, 20°C) [Lendrihas 2010b]; 0.002 mM for glycine (mutant Y428N/P432N/R433I/G434E/E435K/L437K, pH 7.5, 20°C) [Lendrihas 2010b]; 0.0023 mM for glycine (mutant A425T, pH 7.5, 20°C) [Lendrihas 2010b]; 0.0023 mM for glycine (mutant V423I/A425P/Y428C/P432R/R433K/E435N, pH 7.5, 20°C) [Lendrihas 2010b]; 0.0026 mM for glycine (mutant A425G/Y428H/R433H/G434N/E435K/L437K, pH 7.5, 20°C) [Lendrihas 2010b]; 0.0029 mM for glycine (mutant R433K/G434K/E435Q/L437Q, pH 7.5, 20°C) [Lendrihas 2010b]; 0.003 mM for glycine (mutant V423L/Y428R/P432E/R433I/G434N/E435Q/L437K, pH 7.5, 20°C) [Lendrihas 2010b]; 0.011 mM for glycine (wild-type, pH 7.5, 20°C) [Lendrihas 2010b]; 12 mM for glycine (mutant V423L/Y428R/P432E/R433I/G434N/E435Q/L437K, pH 7.5, 20°C) [Lendrihas 2010b]; 13 mM for glycine (mutant A425G/Y428H/R433H/G434N/E435K/L437K, pH 7.5, 20°C) [Lendrihas 2010b]; 13 mM for glycine (mutant Y428N/P432N/R433I/G434E/E435K/L437K, pH 7.5, 20°C) [Lendrihas 2010b]; 14 mM for glycine (mutant V423I/A425P/Y428C/P432R/R433K/E435N, pH 7.5, 20°C) [Lendrihas 2010b]; 14 mM for glycine (wild-type, pH 7.5, 20°C) [Lendrihas 2010b]; 15 mM for glycine (mutant N427H, pH 7.5, 20°C) [Lendrihas 2010b]; 16 mM for glycine (mutant R433K/G434K/E435Q/L437Q, pH 7.5, 20°C) [Lendrihas 2010b]; 16 mM for glycine (mutant Y428I/R433Q /G434N/E435T/L437N, pH 7.5, 20°C) [Lendrihas 2010b]; 24 mM for glycine (mutant L437Q, pH 7.5, 20°C) [Lendrihas 2010b]; 25 mM for glycine (mutant A425T, pH 7.5, 20°C) [Lendrihas 2010b]
kcat in Escherichia coli: 0.02 s-1 for glycine (wild-type, co-substrate: succinyl-CoA, pH 7.5, 20°C) [Lendrihas 2010b]; 0.03 s-1 for glycine (co-substrate: succinyl-CoA, mutant L437Q, pH 7.5, 20°C) [Lendrihas 2010b]; 0.07 s-1 for glycine (co-substrate: succinyl-CoA, mutant A425T, pH 7.5, 20°C) [Lendrihas 2010b]; 0.07 s-1 for glycine (co-substrate: succinyl-CoA, mutant N427H, pH 7.5, 20°C) [Lendrihas 2010b]; 0.16 s-1 for glycine (co-substrate: succinyl-CoA, mutant V423I/A425P/Y428C/P432R/R433K/E435N, pH 7.5, 20°C) [Lendrihas 2010b]; 0.17 s-1 for glycine (co-substrate: succinyl-CoA, mutant Y428I/R433Q /G434N/E435T/L437N, pH 7.5, 20°C) [Lendrihas 2010b]; 0.2 s-1 for glycine (co-substrate: succinyl-CoA, mutant A425G/Y428H/R433H/G434N/E435K/L437K, pH 7.5, 20°C) [Lendrihas 2010b]; 0.2 s-1 for glycine (co-substrate: succinyl-CoA, mutant R433K/G434K/E435Q/L437Q, pH 7.5, 20°C) [Lendrihas 2010b]; 0.23 s-1 for glycine (co-substrate: succinyl-CoA, mutant Y428N/P432N/R433I/G434E/E435K/L437K, pH 7.5, 20°C) [Lendrihas 2010b]; 0.31 s-1 for glycine (co-substrate: succinyl-CoA, mutant V423L/Y428R/P432E/R433I/G434N/E435Q/L437K, pH 7.5, 20°C) [Lendrihas 2010b]
Variants in Escherichia coli: A425G/Y428H/R433H/G434N/E435K/L437K (hexa variant, kcat increased compared to wild-type, Km (Gly) comparable to wild-type, Km (succinyl-CoA) decreased compared to wild-type) [Lendrihas 2010b]; A425T (single variant, kcat slightly increased compared to wild-type, Km (Gly) comparable to wild-type, Km (succinyl-CoA) decreased compared to wild-type) [Lendrihas 2010b]; L437Q (single variant, kcat comparable to wild-type, Km (Gly) comparable to wild-type, Km (succinyl-CoA) decreased compared to wild-type) [Lendrihas 2010b]; N427H (single variant, kcat slightly increased compared to wild-type, Km (Gly) comparable to wild-type, Km (succinyl-CoA) decreased compared to wild-type) [Lendrihas 2010b]; R433K/G434K/E435Q/L437Q (quadruple variant, kcat increased compared to wild-type, Km (Gly) comparable to wild-type, Km (succinyl-CoA) decreased compared to wild-type) [Lendrihas 2010b]; V423I/A425P/Y428C/P432R/R433K/E435N (hexa variant, kcat increased compared to wild-type, Km (Gly) comparable to wild-type, Km (succinyl-CoA) decreased compared to wild-type) [Lendrihas 2010b]; V423L/Y428R/P432E/R433I/G434N/E435Q/L437K (hepta variant, kcat increased compared to wild-type, Km (Gly) comparable to wild-type, Km (succinyl-CoA) decreased compared to wild-type) [Lendrihas 2010b]; Y428I/R433Q /G434N/E435T/L437N (penta variant, kcat increased compared to wild-type, Km (Gly) comparable to wild-type, Km (succinyl-CoA) decreased compared to wild-type) [Lendrihas 2010b]; Y428N/P432N/R433I/G434E/E435K/L437K (hexa variant, kcat increased compared to wild-type, Km (Gly) comparable to wild-type, Km (succinyl-CoA) decreased compared to wild-type) [Lendrihas 2010b]
pH optimum in Escherichia coli: 7.5 (assay at) [Lendrihas 2010b]
Temperature optimum in Escherichia coli: 20 °C (assay at) [Lendrihas 2010b]
Cloning in Escherichia coli: expression in Escherichia coli [Wang 2006]
Application in Escherichia coli: synthesis (production of 5-aminolevulinic acid by a genetic engineering. As glycine and succinate are inexpensive, the enzymatic production of 5-aminolevulinic acid from glycine and succinate might be an attractive process) [Wang 2006]
Names used in Escherichia coli: ALAS [Lendrihas 2010b]; sigma-aminolevulinate synthase [Lendrihas 2010b]

Protein in Oryctolagus cuniculus: studied in [Jordan 1972, Ibrahim 1978]
Reaction and mechanism in Oryctolagus cuniculus: succinyl-CoA + glycine = 5-aminolevulinate + CoA + CO2 (mechanism) [Jordan 1972]
Natural substrates and products in Oryctolagus cuniculus: succinyl-CoA + glycine -> 5-aminolevulinate + CoA + CO2 (key enzyme in tetrapyrrole biosynthesis) [Jordan 1972]; succinyl-CoA + glycine -> 5-aminolevulinate + CoA + CO2 (rate-limiting enzyme of heme biosynthesis) [Jordan 1972]
Substrates and products in Oryctolagus cuniculus: acetyl-CoA + glycine -> ? (at 2% the rate of the reaction with succinyl-CoA) [Jordan 1972]; alpha-glutamyl-CoA + glycine -> 6-amino-5-oxohexanoate + CoA + CO2 (at 9% the rate of the reaction with succinyl-CoA) [Jordan 1972]; succinyl-CoA + glycine => 5-aminolevulinate + CoA + CO2 (absolute requirement for glycine) [Jordan 1972]; succinyl-CoA-monomethyl ester + glycine -> 5-aminolevulinic acid methyl ester + CoA + CO2 (at 80% the rate of the reaction with succinyl-CoA) [Jordan 1972]; succinyl-CoA + glycine -> 5-aminolevulinate + CoA + CO2 [Ibrahim 1978]
Cofactors in Oryctolagus cuniculus: pyridoxal 5'-phosphate [Jordan 1972, Ibrahim 1978]
Inhibitors (-) in Oryctolagus cuniculus: 2-mercaptoethanol [Jordan 1972]; 2-oxoglutarate [Jordan 1972]; Aminomethylphosphonate [Jordan 1972]; Fe3+ [Jordan 1972]; ferroheme [Jordan 1972]; glutathione [Jordan 1972]; hemin [Jordan 1972]; hemoglobin [Jordan 1972]; metalloporphyrins (containing Co2+, Zn2+ or Mg2+) [Jordan 1972]; myoglobin [Jordan 1972]; pyruvate [Jordan 1972]; hemin (feed-back inhibition) [Ibrahim 1978]
KM in Oryctolagus cuniculus: overview [Jordan 1972]
Specific activity in Oryctolagus cuniculus: various tissues, overview [Jordan 1972]
Localisation in Oryctolagus cuniculus: microsome [Jordan 1972]; mitochondrion [Jordan 1972, Ibrahim 1978]; synthesized in microsomes and then migrates to the mitochondria [Jordan 1972]; cytosol [Ibrahim 1978]
Source tissue in Oryctolagus cuniculus: liver [Jordan 1972]; reticulocyte [Jordan 1972, Ibrahim 1978]
Molecular weight in Oryctolagus cuniculus: 200000 Da (gel filtration) [Jordan 1972]

Protein in Caulobacter vibrioides: CC_1355 (Q9A8J8) [Ikushiro 2018]
Natural substrates and products in Caulobacter vibrioides: succinyl-CoA + glycine -> 5-aminolevulinate + CoA + CO2 [Ikushiro 2018]
Cofactors in Caulobacter vibrioides: pyridoxal 5'-phosphate [Ikushiro 2018]
Inhibitors (-) in Caulobacter vibrioides: recombinant enzyme is inactivated via a heme-mediated feedback manner, in which the essential coenzyme pyridoxal 5'-phosphate is released to form the inactive heme-bound enzyme [Ikushiro 2018]
KM in Caulobacter vibrioides: 0.0024 mM for succinyl-CoA (mutant enzyme H340A, at pH 7.5 and 25°C) [Ikushiro 2018]; 0.00242 mM for succinyl-CoA (wild type enzyme, at pH 7.5 and 25°C) [Ikushiro 2018]; 0.00255 mM for succinyl-CoA (mutant enzyme C398A, at pH 7.5 and 25°C) [Ikushiro 2018]; 0.00258 mM for succinyl-CoA (mutant enzyme H340A/C398A, at pH 7.5 and 25°C) [Ikushiro 2018]; 3.31 mM for glycine (wild type enzyme, at pH 7.5 and 25°C) [Ikushiro 2018]; 3.4 mM for glycine (mutant enzyme C398A, at pH 7.5 and 25°C) [Ikushiro 2018]; 3.52 mM for glycine (mutant enzyme H340A, at pH 7.5 and 25°C) [Ikushiro 2018]; 3.57 mM for glycine (mutant enzyme H340A/C398A, at pH 7.5 and 25°C) [Ikushiro 2018]
kcat in Caulobacter vibrioides: 1.61 s-1 for glycine (mutant enzyme H340A, at pH 7.5 and 25°C) [Ikushiro 2018]; 1.61 s-1 for succinyl-CoA (mutant enzyme H340A, at pH 7.5 and 25°C) [Ikushiro 2018]; 1.69 s-1 for glycine (mutant enzyme C398A, at pH 7.5 and 25°C) [Ikushiro 2018]; 1.69 s-1 for succinyl-CoA (mutant enzyme C398A, at pH 7.5 and 25°C) [Ikushiro 2018]; 1.73 s-1 for glycine (wild type enzyme, at pH 7.5 and 25°C) [Ikushiro 2018]; 1.73 s-1 for succinyl-CoA (wild type enzyme, at pH 7.5 and 25°C) [Ikushiro 2018]; 1.79 s-1 for glycine (mutant enzyme H340A/C398A, at pH 7.5 and 25°C) [Ikushiro 2018]; 1.79 s-1 for succinyl-CoA (mutant enzyme H340A/C398A, at pH 7.5 and 25°C) [Ikushiro 2018]
Expression in Caulobacter vibrioides: down-regulated (the enzyme activity is negatively regulated by heme in various ways, such as the repression of enzyme gene expression, degradation of enzyme mRNA, and inhibition of mitochondrial translocation of the mammalian precursor protein) [Ikushiro 2018]
Variants in Caulobacter vibrioides: C398A (the mutant shows reduced activity compared to the wild type enzyme) [Ikushiro 2018]; H340A (the mutant shows reduced activity compared to the wild type enzyme) [Ikushiro 2018]; H340A/C398A (the mutant shows reduced activity compared to the wild type enzyme) [Ikushiro 2018]
Subunits in Caulobacter vibrioides: homodimer (2 * 44273, calculated from amino acid sequence) [Ikushiro 2018]
Thermal stability in Caulobacter vibrioides: 53 °C (melting temperature) [Ikushiro 2018]
Cloning in Caulobacter vibrioides: expressed in Escherichia coli BL21(DE3) cells [Ikushiro 2018]
Purification in Caulobacter vibrioides: HisTrap column chromatography and Mono Q column chromatography [Ikushiro 2018]
Names used in Caulobacter vibrioides: ALAS [Ikushiro 2018]

Protein in Rhodospirillum rubrum: studied in [Kreit 1981, Jordan 1972]
Reaction and mechanism in Rhodospirillum rubrum: succinyl-CoA + glycine = 5-aminolevulinate + CoA + CO2 (mechanism) [Jordan 1972]
Natural substrates and products in Rhodospirillum rubrum: succinyl-CoA + glycine -> 5-aminolevulinate + CoA + CO2 (key enzyme in tetrapyrrole biosynthesis) [Jordan 1972]; succinyl-CoA + glycine -> 5-aminolevulinate + CoA + CO2 (rate-limiting enzyme of heme biosynthesis) [Jordan 1972]
Substrates and products in Rhodospirillum rubrum: succinyl-CoA + glycine -> 5-aminolevulinate + CoA + CO2 [Kreit 1981]; acetyl-CoA + glycine -> ? (at 2% the rate of the reaction with succinyl-CoA) [Jordan 1972]; alpha-glutamyl-CoA + glycine -> 6-amino-5-oxohexanoate + CoA + CO2 (at 9% the rate of the reaction with succinyl-CoA) [Jordan 1972]; succinyl-CoA + glycine => 5-aminolevulinate + CoA + CO2 (absolute requirement for glycine) [Jordan 1972]; succinyl-CoA-monomethyl ester + glycine -> 5-aminolevulinic acid methyl ester + CoA + CO2 (at 80% the rate of the reaction with succinyl-CoA) [Jordan 1972]
Cofactors in Rhodospirillum rubrum: pyridoxal 5'-phosphate [Kreit 1981, Jordan 1972]
Activators (+) in Rhodospirillum rubrum: phosphate (enzyme is maximally active in presence of 0.005 mM phosphate) [Kreit 1981]
Inhibitors (-) in Rhodospirillum rubrum: Cu2+ (isoenzyme a) [Kreit 1981]; hemin [Kreit 1981, Jordan 1972]; Hg2+ (isoenzyme a) [Kreit 1981]; p-chloromercuribenzoate (isoenzyme a) [Kreit 1981]; 2-oxoglutarate [Jordan 1972]; Aminomethylphosphonate [Jordan 1972]; Cu2+ [Jordan 1972]; ethanolamine [Jordan 1972]; ferroheme [Jordan 1972]; hemoglobin [Jordan 1972]; metalloporphyrins (containing Co2+, Zn2+ or Mg2+) [Jordan 1972]; myoglobin [Jordan 1972]; pyruvate [Jordan 1972]
Specific activity in Rhodospirillum rubrum: various tissues, overview [Jordan 1972]
Molecular weight in Rhodospirillum rubrum: 65000-70000 Da [Kreit 1981]
pH optimum in Rhodospirillum rubrum: 7.1-7.5 (isoenzyme A) [Kreit 1981]
Purification in Rhodospirillum rubrum: 2 isoenzymes: A and B [Kreit 1981]

Protein in Paracoccus denitrificans: in cells grown anaerobically and in iron-containing nitrate medium, overview [Tait 1973]; i.e. Paracoccus denitrificans [Ferreira 1995b]
Reaction and mechanism in Paracoccus denitrificans: succinyl-CoA + glycine = 5-aminolevulinate + CoA + CO2 (mechanism) [Ferreira 1995b]
Substrates and products in Paracoccus denitrificans: succinyl-CoA + glycine -> 5-aminolevulinate + CoA + CO2 [Tait 1973]; succinyl-CoA + glycine -> 5-aminolevulinate + CoA + CO2 (absolutely specific for glycine) [Ferreira 1995b]
Cofactors in Paracoccus denitrificans: pyridoxal 5'-phosphate [Tait 1973]; pyridoxal 5'-phosphate (required) [Ferreira 1995b]
Inhibitors (-) in Paracoccus denitrificans: chloramphenicol [Tait 1973]; hemin (feed-back inhibition) [Tait 1973]; protoporphyrin [Tait 1973]; puromycin [Tait 1973]; hemin [Ferreira 1995b]
KM in Paracoccus denitrificans: 0.01 mM for succinyl-CoA [Tait 1973]; 10 mM for succinyl-CoA [Tait 1973]; 12 mM for glycine [Tait 1973]
Specific activity in Paracoccus denitrificans: 0.0037 µmol/min/mg (crude enzyme extract) [Tait 1973]; 0.62 µmol/min/mg (purified enzyme) [Tait 1973]
Source tissue in Paracoccus denitrificans: cell culture (high activity in cells grown anaerobically in defined medium, low in cells grown in an iron-deficient medium and in cells grown aerobically) [Tait 1973]
Molecular weight in Paracoccus denitrificans: 68000 Da (gel filtration) [Tait 1973]; amino acid sequence alignment [Ferreira 1995b]
pH optimum in Paracoccus denitrificans: 7 (0.1 M phosphate buffer) [Tait 1973]; 7.5 (0.1 M Tris-HCl buffer) [Tait 1973]
Purification in Paracoccus denitrificans: high activity in cells grown anaerobically in defined medium, low in cells grown in an iron-deficient medium and in cells grown aerobically [Tait 1973]

Protein in Cavia porcellus: studied in [Jordan 1972, Whiting 1972]
Reaction and mechanism in Cavia porcellus: succinyl-CoA + glycine = 5-aminolevulinate + CoA + CO2 (mechanism) [Jordan 1972]
Natural substrates and products in Cavia porcellus: succinyl-CoA + glycine -> 5-aminolevulinate + CoA + CO2 (key enzyme in tetrapyrrole biosynthesis) [Jordan 1972]; succinyl-CoA + glycine -> 5-aminolevulinate + CoA + CO2 (rate-limiting enzyme of heme biosynthesis) [Jordan 1972]
Substrates and products in Cavia porcellus: acetyl-CoA + glycine -> ? (at 2% the rate of the reaction with succinyl-CoA) [Jordan 1972]; alpha-glutamyl-CoA + glycine -> 6-amino-5-oxohexanoate + CoA + CO2 (at 9% the rate of the reaction with succinyl-CoA) [Jordan 1972]; succinyl-CoA + glycine => 5-aminolevulinate + CoA + CO2 (absolute requirement for glycine) [Jordan 1972]; succinyl-CoA-monomethyl ester + glycine -> 5-aminolevulinic acid methyl ester + CoA + CO2 (at 80% the rate of the reaction with succinyl-CoA) [Jordan 1972]; succinyl-CoA + glycine -> 5-aminolevulinate + CoA + CO2 [Whiting 1972]
Cofactors in Cavia porcellus: pyridoxal 5'-phosphate [Jordan 1972, Whiting 1972]
Activators (+) in Cavia porcellus: 2-allyl-2-isopropylacetamide (strong induction of enzyme in liver) [Jordan 1972]
Inhibitors (-) in Cavia porcellus: 2-oxoglutarate [Jordan 1972]; Aminomethylphosphonate [Jordan 1972]; ferroheme [Jordan 1972]; hemin [Jordan 1972, Whiting 1972]; hemoglobin [Jordan 1972]; metalloporphyrins (containing Co2+, Zn2+ or Mg2+) [Jordan 1972]; myoglobin [Jordan 1972]; pyruvate [Jordan 1972]
Localisation in Cavia porcellus: microsome [Jordan 1972]; mitochondrion [Jordan 1972, Whiting 1972]; synthesized in microsomes and then migrates to the mitochondria [Jordan 1972]
Source tissue in Cavia porcellus: liver [Jordan 1972, Whiting 1972]

References:
[Tait 1973] Tait, G.H. Aminolaevulinate synthetase of Micrococcus denitrificans. Purification and properties of the enzyme, and the effect of growth conditions on the enzyme activity in cells (1973), Biochem. J., 131, 389-403.
[Viale 1987] Viale, A.A.; Wider, E.A.; Battle, A.M.Del C. Extraction and characterization of delta-aminolevulinate synthetase (1987), Comp. Biochem. Physiol. B, 87, 607-613.
[Kreit 1981] Kreit, J. Control of 5-aminolevulinic acid synthetase activity in phototrophic facultative bacteria. Purification and some properties of the enzyme from Rhodospirillum rubrum (1981), Biochimie, 63, 439-444.
[Jordan 1972] Jordan, P.M.; Shemin, D. delta-Aminolevulinic acid synthetase (1972), The Enzymes, 3rd Ed. (Boyer, P. D. , ed. ), 7, 339-356.
[Ibrahim 1978] Ibrahim, N.G.; Gruenspecht, N.R.; Freedman, M.L. Hemin feedback inhibition at reticulocyte delta-aminolevulinic acid synthetase and delta-aminolevulinic acid dehydratase (1978), Biochem. Biophys. Res. Commun., 80, 722-728.
[Volland 1984] Volland, C.; Felix, F. Isolation and properties of 5-aminolevulinate synthase from the yeast Saccharomyces cerevisiae (1984), Eur. J. Biochem., 142, 551-557.
[Whiting 1972] Whiting, M.J.; Elliott, W.H. Purification and properties of solubilized mitochondrial delta-aminolevulinic acid synthetase and comparison with the cytosol enzyme (1972), J. Biol. Chem., 247, 6818-6826.
[Ferreira 1995b] Ferreira, G.C.; Gong, J. 5-Aminolevulinate synthase and the first step of heme biosynthesis (1995), J. Bioenerg. Biomembr., 27, 151-159.
[Tan 1996] Tan, D.; Ferreira, G.C. Active site of 5-aminolevulinate synthase resides at the subunit interface. Evidence from in vivo heterodimer formation (1996), Biochemistry, 35, 8934-8941.
[Zavgorodnyaya 1997] Zavgorodnyaya, A.; Papenbrock, J.; Grimm, B. Yeast 5-aminolevulinate synthase provides additional chlorophyll precursor in transgenic tobacco (1997), Plant J., 12, 169-178.
[Choi 2004] Choi, H.P.; Hong, J.W.; Rhee, K.H.; Sung, H.C. Cloning, expression, and characterization of 5-aminolevulinic acid synthase from Rhodopseudomonas palustris KUGB306 (2004), FEMS Microbiol. Lett., 236, 175-181.
[Wang 2006] Wang, J.; Wu, J.; Zhang, Z. Expression of 5-aminolevulinic acid synthase in recombinant Escherichia coli (2006), World J. Microbiol. Biotechnol., 22, 461-468.
[Choi 2008] Choi, H.P.; Lee, Y.M.; Yun, C.W.; Sung, H.C. Extracellular 5-aminolevulinic acid production by Escherichia coli containing the Rhodopseudomonas palustris KUGB306 hemA gene (2008), J. Microbiol. Biotechnol., 18, 1136-1140.
[Lendrihas 2010b] Lendrihas, T.; Hunter, G.A.; Ferreira, G.C. Targeting the active site gate to yield hyperactive variants of 5-aminolevulinate synthase (2010), J. Biol. Chem., 285, 13704-13711.
[Tan 2019] Tan, Z.; Zhao, J.; Chen, J.; Rao, D.; Zhou, W.; Chen, N.; Zheng, P.; Sun, J.; Ma, Y. Enhancing thermostability and removing hemin inhibition of Rhodopseudomonas palustris 5-aminolevulinic acid synthase by computer-aided rational design (2019), Biotechnol. Lett., 41, 181-191 .
[Ikushiro 2018] Ikushiro, H.; Nagami, A.; Takai, T.; Sawai, T.; Shimeno, Y.; Hori, H.; Miyahara, I.; Kamiya, N.; Yano, T. Heme-dependent inactivation of 5-aminolevulinate synthase from Caulobacter crescentus (2018), Sci. Rep., 8, 14228 .
[Brown 2018] Brown, B.L.; Kardon, J.R.; Sauer, R.T.; Baker, T.A. Structure of the mitochondrial aminolevulinic acid synthase, a key heme biosynthetic enzyme (2018), Structure, 26, 580-589.e4 .